Actinorhodin (cpd04092) in ModelSEED biochemistry

formula C32H23O14, charge -3, mass 632.0; SMILES C[C@H]1O[C@H](CC(=O)[O-])CC2=C1C(=O)C1=C(C2=O)C([O-])=CC(=c2cc(O)c3c(O)c4c(c(O)c3c2O)[C@@H](C)O[C@H](CC(=O)[O-])C=4)C1=O; InChIKey ABTZNORURUWSQA-WYUUTHIRSA-K

Synonyms: Actinorhodine

KEGG C06691; MetaCyc CPD1A0-6123

Formed in:
- Dihydrokalafungin => Actinorhodin (rxn04529)
- H2O [inside] + ATP [inside] + Actinorhodin [inside] => ADP [inside] + Phosphate [inside] + H+ [inside] + Actinorhodin [outside] (rxn18884, EC 3.6.3.44)
- NADH + O2 + FMN + actinorhodin intermediate => NAD + FMNH2 + Actinorhodin (rxn26497)
- 2 DHK-OH => 7 H+ + Actinorhodin (rxn39760)
- 2 DHK-OH + 3 Acceptor <=> Actinorhodin + 3 Donor-H2 (rxn47958)